Pathway figure: Efficacy and safety of curcumin in psoriasis: preclinical and clinical evidence and possible mechanisms
Paper: Efficacy and safety of curcumin in psoriasis: preclinical and clinical evidence and possible mechanisms. Shuo Zhang, et al. Front Pharmacol. 2022;13:903160. PMC9477188, F2

Caption: Diagram of the mechanism of curcumin (CUR) in in vitro preclinical studies. Mechanism of CUR in psoriatic dermatitis. The cytokines IL-12 and IL-23 released by DCs stimulate Th1 cells to produce TNF-α and INF-γ, and stimulate Th17 cells to produce IL-22 and other cytokines. IL-17 and TNF-α induced KCs to produce pro-inflammatory factors, such as IL-6 and IL-8, causing massive accumulation of neutrophils and activation of the NF-κB signaling pathway. IL-22 secreted by Th17 cells activates the JAK-STAT3 and MAPK signaling pathway. CUR inhibited IL-22 induced phosphorylation of STAT3, and reduces vascular proliferation by inhibiting VEGF. CUR reduced the secretion of inflammatory factors by inhibiting KCs and further blocks the activation of the NF-κB, JAK-STAT3 and MAPK signaling pathway. DCs, dendritic cells; KCs, keratinocytes; VEGF, vascular endothelial growth factor; Th17, T helper 17; IL, interleukin; NF-κB, nuclear factor-κB; JAK-STAT3, (Janus tyrosine Kinase)-(Signal Transducer and Activator of Transcription).
